Organism: Mus musculus
Source: miRTarBase
Content: experimentally tested microRNA to target interactions; genes are those of the organism named

Repressed targets with strong evidence (3):
- Ets1 (Ets proto-oncogene 1, transcription factor): ELISA, Flow, GFP reporter assay, Immunoblot, In situ hybridization, Luciferase reporter assay, Northern blot, qRT-PCR (site ACTCCATCATTTTCCCAGAGA, ACTCCATCATTTTGGGTCTCA); PMID 19838199
- Smo (smoothened, frizzled class receptor): Luciferase reporter assay, Western blot; PMID 20216554
- Tlr4 (toll-like receptor 4): Luciferase reporter assay, Western blotting, qRT-PCR (site AAUGGAUGCCCAGAGA); PMID 35647205

Weak evidence from HITS-CLIP, PMID 19536157 (1):
Ephb3

Weak evidence from HITS-CLIP, PMID 21258322 (14):
Fbxl16, Tars2, Rnf150, Selenoi, Usp22, Tmem179, Efr3b, Tbx5, Mylip, Vsx1, Dync1li2, Exoc8, Clgn, Phactr1

Weak evidence from HITS-CLIP, PMID 23597149 (1):
- Ccdc25 (coiled-coil domain containing 25)

Weak evidence from HITS-CLIP, PMID 25083871 (3):
Ildr2, Maff, Map3k7

microRNA: mmu-miR-326-3p
